MNXR110664: salicylate,NADH:oxygen oxidoreductase (1-hydroxylating,decarboxylating)

Reaction: NADH + H(+) + 4-methylsalicylic acid + O2 = CO2 + NAD(+) + 4-methylcatechol + H2O
Mass and charge balanced.
Compounds:
- NADH (MNXM10; chebi:57945), C21H27N7O14P2, charge -2, SMILES NC(=O)C1=CN([C@@H]2O[C@H](COP(=O)([O-])OP(=O)([O-])OC[C@H]3O[C@@H](N4C=NC5=C4N=CN=C5N)[C@H](O)[C@@H]3O)[C@@H](O)[C@H]2O)C=CC1
- H(+) (MNXM1; mnx:PROTON), H, charge 1, SMILES [H+]
- 4-methylsalicylic acid (MNXM734540; chebi:20450), C8H8O3, charge 0, SMILES CC1=CC(O)=C(C(=O)O)C=C1
- O2 (MNXM735438; chebi:15379), O2, charge 0, SMILES O=O
- CO2 (MNXM13; chebi:16526), CO2, charge 0, SMILES O=C=O
- NAD(+) (MNXM8; chebi:57540), C21H26N7O14P2, charge -1, SMILES NC(=O)C1=CC=C[N+]([C@@H]2O[C@H](COP(=O)([O-])OP(=O)([O-])OC[C@H]3O[C@@H](N4C=NC5=C4N=CN=C5N)[C@H](O)[C@@H]3O)[C@@H](O)[C@H]2O)=C1
- 4-methylcatechol (MNXM961; chebi:17254), C7H8O2, charge 0, SMILES CC1=CC(O)=C(O)C=C1
- H2O (WATER; mnx:WATER), H2O, charge 0, SMILES [H]O[H]
EC numbers: 1.14.13.1 (salicylate 1-monooxygenase)

The same reaction in each source database:
- KEGG R06939 (salicylate,NADH:oxygen oxidoreductase (1-hydroxylating,decarboxylating)): 4-Methylsalicylate + Oxygen + NADH + H+ <=> 4-Methylcatechol + NAD+ + H2O + CO2
- MetaCyc RXN-10078 (4-methylsalicylate hydroxylase): 4-methylsalicylate + dioxygen + NADH + 2 H+ => 4-methylcatechol + CO2 + H2O + NAD+
- ModelSEED rxn04748 (salicylate,NADH:oxygen oxidoreductase (1-hydroxylating,decarboxylating); (1-hydroxylating,decarboxylating); 4-methylsalicylate hydroxylase; R06939; salicylate,NADH:oxygen oxidoreductase): NADH + O2 + 2 H+ + m-Cresotic acid = H2O + NAD + CO2 + 4-Methylcatechol
- ModelSEED rxn45096 (4-methylsalicylate hydroxylase): NADH + O2 + 2 H+ + 2,4-dihydroxybenzoate = H2O + NAD + CO2 + 4-Methylcatechol
